Chlorpyrifos
Grapholita molesta, Comparative Toxicogenomics Database, MeSH D004390

Chlorpyrifos results in decreased activity of protein:
- GSTD1 (PMID 30387866)
